Relations of Homo sapiens EXOSC4 in Comparative Toxicogenomics Database, through Pathway Commons
Gene-to-gene relations here were derived automatically, often by joining two papers through a shared chemical. They need not mean that one gene acts on the other.

EXOSC4 has its expression controlled by PIK3CA [PMID 20453058].
EXOSC4 is affected by Delta(9)-tetrahydrocannabinol [PMID 18454173, 30283037]; L-methionine [PMID 17116298]; Selenium [PMID 19244175]; Vitamin E [PMID 19244175]; aristolochic acid A [PMID 33212167]; atrazine [PMID 22378314]; benzo[a]pyrene [PMID 21632981]; cadmium atom [PMID 24376830]; cannabidiol [PMID 34122009]; clozapine [PMID 34122009]; cobalt dichloride [PMID 19376846]; copper(II) sulfate [PMID 19549813]; cyclosporin A [PMID 22147139, 25562108]; deguelin [PMID 33512557]; diazinon [PMID 22964155]; ethyl methanesulfonate [PMID 23649840]; fenpyroximate [PMID 33512557]; formaldehyde [PMID 23649840]; homocysteine [PMID 17116298]; hydrogen peroxide [PMID 18951874, 20044591]; ivermectin [PMID 32959892]; methyl methanesulfonate [PMID 23649840]; ribonucleotide; rotenone [PMID 33512557]; sodium arsenite [PMID 34032870].
EXOSC4 is affected by sunitinib [PMID 31533062]; temozolomide [PMID 31758290]; theophylline [PMID 18951874]; thifluzamide [PMID 33512557]; valproic acid [PMID 17292431, 23179753, 25979313]; vorinostat [PMID 22083351].